Pathway: agmatine biosynthesis
Organism: Escherichia coli O157:H7 (strain EC4115 / EHEC)

Class: Amine and polyamine biosynthesis

Sub-pathway: agmatine from L-arginine
Step 1 of 1: Biosynthetic arginine decarboxylase, gene speA (ECH74115_4241), UniProt B5YQD6, EC 4.1.1.19
  L-arginine + H(+) = agmatine + CO2 [RHEA:17641]
  Cofactors: Mg(2+), pyridoxal 5'-phosphate
  Evidence for the pathway: by sequence model
